MNXR198408: 4-hydroxy-3-methylbut-2-enyl diphosphate reductase

Reaction: (E)-4-hydroxy-3-methylbut 2-en-1-yl diphosphate + NAD(P)H = NAD(P) + isopentenyl diphosphate + H2O
Not balanced or not checked.
Compounds:
- (E)-4-hydroxy-3-methylbut 2-en-1-yl diphosphate (MNXM1370499; seedM:cpd29213)
- NAD(P)H (MNXM162231; metacycM:NADH-P-OR-NOP), C21H26N7O14P2*, charge -2, SMILES [*]O[C@@H]1[C@H](O)[C@@H](COP(=O)([O-])OP(=O)([O-])OC[C@H]2O[C@@H](N3C=CCC(C(N)=O)=C3)[C@H](O)[C@@H]2O)O[C@H]1N1C=NC2=C1N=CN=C2N
- NAD(P) (MNXM137; metacycM:NAD-P-OR-NOP), C21H25N7O14P2*, charge -1, SMILES [*]O[C@@H]1[C@H](O)[C@@H](COP(=O)([O-])OP(=O)([O-])OC[C@H]2O[C@@H]([N+]3=CC=CC(C(N)=O)=C3)[C@H](O)[C@@H]2O)O[C@H]1N1C=NC2=C(N)N=CN=C21
- isopentenyl diphosphate (MNXM83; chebi:128769), C5H9O7P2, charge -3, SMILES C=C(C)CCOP(=O)([O-])OP(=O)([O-])[O-]
- H2O (WATER; mnx:WATER), H2O, charge 0, SMILES [H]O[H]
EC numbers: 1.17.1.2 (Transferred entry: 1.17.7.4)

The same reaction in each source database:
- ModelSEED rxn27475 (4-hydroxy-3-methylbut-2-enyl diphosphate reductase; 1.17.1.2-RXN.c): H2O + H+ + Isopentenyldiphosphate + NAD-P-OR-NOP = NADH-P-OR-NOP + (E)-4-hydroxy-3-methylbut 2-en-1-yl diphosphate
